Text mining of the figure suggests these Homo sapiens genes: MYD88, TRADD, TRAF2, TRAF6, ATF2, ELK1

Caption: Overview of hToll and TNFR-1 signaling pathways. The diagram shows that the bifurcation of NF-κB and JNK/SAPK activation by hToll or TNFR-1 occurs at different levels with respect to the specific TRAFs. TRADD, TNFR-1–associated death domain. RIP, Receptor-interacting protein.
Paper: The Human Toll Signaling Pathway: Divergence of Nuclear Factor κB and JNK/SAPK Activation Upstream of Tumor Necrosis Factor Receptor–associated Factor 6 (TRAF6) . Marta Muzio, et al. J Exp Med. 1998 Jun 15;187(12):2097-2101. PMC2212359, F5
Pathway figure: HToll and TNFR-1 signaling pathways
